Organism: Homo sapiens
Source: Phospho.ELM

Substrates and sites (2):
- PLK1 (polo like kinase 1): T210 KVEYDGERKKTLCGTPNYIAP; PMID 12207013
- MSN (moesin): T558 NMRLGRDKYKTLRQIRQGNTK; PMID 19255442

Kinase or kinase group: LOK (serine/threonine kinase 10)
